EEIG1 (family with sequence similarity 102, member A)
Signalling relations curated in SPIKE. Organism: Homo sapiens.

Upstream: ESR1 activates (+) EEIG1 by transcription regulation [Wang 2004, PMID 14605097]